Organism: Saccharomyces cerevisiae S288C
Source: CYC2008 curated catalogue

Subunits:
- FRS1
- FRS2

Method: Co-purification
References: PMID 5473188

Complex: Phenylalaninine-tRNA-ligase